L-lysine biosynthesis via DAP pathway in Acholeplasma laidlawii (strain PG-8A)

Class: Amino-acid biosynthesis

Sub-pathway: (S)-tetrahydrodipicolinate from L-aspartate
Step 3 of 4: 4-hydroxy-tetrahydrodipicolinate synthase, gene dapA (ACL_0787), UniProt A9NGC2, EC 4.3.3.7
  L-aspartate 4-semialdehyde + pyruvate = (2S,4S)-4-hydroxy-2,3,4,5-tetrahydrodipicolinate + H2O + H(+) [RHEA:34171]
  Location: Cytoplasm
  Function: Catalyzes the condensation of (S)-aspartate-beta-semialdehyde [(S)-ASA] and pyruvate to 4-hydroxy-tetrahydrodipicolinate (HTPA).
  Evidence for the pathway: by sequence model
